Pathway: L-arginine degradation via AST pathway
Organism: Pseudomonas putida (strain W619)

Class: Amino-acid degradation

Sub-pathway: L-glutamate and succinate from L-arginine
Step 2 of 5: N-succinylarginine dihydrolase, gene astB (PputW619_3766), UniProt B1JCH2, EC 3.5.3.23
  N(2)-succinyl-L-arginine + 2 H2O + 2 H(+) = N(2)-succinyl-L-ornithine + 2 NH4(+) + CO2 [RHEA:19533]
  Evidence for the pathway: by sequence model
Step 4 of 5: N-succinylglutamate 5-semialdehyde dehydrogenase, gene astD (PputW619_3767), UniProt B1JCH3, EC 1.2.1.71
  N-succinyl-L-glutamate 5-semialdehyde + NAD(+) + H2O = N-succinyl-L-glutamate + NADH + 2 H(+) [RHEA:10812]
  Function: Catalyzes the NAD-dependent reduction of succinylglutamate semialdehyde into succinylglutamate.
  Evidence for the pathway: by sequence model
Step 5 of 5: Succinylglutamate desuccinylase, gene astE (PputW619_3764), UniProt B1JCH0, EC 3.5.1.96
  N-succinyl-L-glutamate + H2O = L-glutamate + succinate [RHEA:15169]
  Cofactors: Zn(2+)
  Evidence for the pathway: by sequence model
